(Glc)1(Glc-1,5-lactone)1 (cpd21694) in ModelSEED biochemistry

KEGG G10590

Formed in:
- O2 + CELB <=> H2O2 + (Glc)1(Glc-1,5-lactone)1 (rxn39671)
- CELB + A <=> AH2 + (Glc)1(Glc-1,5-lactone)1 (rxn39673)
- CELB + C15602 <=> (Glc)1(Glc-1,5-lactone)1 + p-Hydroquinone (rxn39674)